Salb-GEM: One carbon pool by folate
Organism: Streptomyces albus J1074
1 reaction and 1 gene.
The model file names no subsystems; reactions are grouped by the subsystem or pathway that their identifiers have in BiGG, VMH, KEGG or MetaCyc, so a group may be only a fragment of its pathway.

1. Aminomethyltransferase, EC 2.1.2.10
   S-Aminomethyldihydrolipoylprotein + H+ + 5,6,7,8-Tetrahydrofolate -> Dihydrolipoylprotein + 5,10-Methylenetetrahydrofolate + Ammonium  (cytoplasm)
   Genes: XNR_1359
   Note: Included by getModelFromHomology